GSS (Homo sapiens): relations recorded in PathBank
The pairs below are inferred automatically from reactions and complexes. Any citations are for those, not for the pair itself.

GSS catalyses a step that follows the step catalysed by SHMT1 [PMID 447639, 627563, 3110140, 6795186, 7646467, 8505317 and 6 more].
GSS catalyses a step that precedes the step catalysed by GLO1 [PMID 7646467, 7684374, 8449929, 9705294, 10369661]; GSTM1 [PMID 3395122, 6989049, 7646467, 8182750, 8203914, 8331657 and 23 more]; GSTP1 [PMID 807573, 3395122, 3457020, 7646467, 8182750, 8203914 and 25 more]; GSTT1 [PMID 3395122, 7646467, 8182750, 8203914, 8331657, 8431482 and 18 more].